aureusidin
Caenorhabditis elegans, Comparative Toxicogenomics Database, MeSH C416232

Effects on cell and tissue processes:
- aureusidin inhibits the reaction [[Oxidopamine affects reactive oxygen species metabolic process] which results in increased abundance of Reactive Oxygen Species] (PMID 38056806)
